MNXR186674: reaction in the MetaNetX namespace

Reaction: 3'-O-methyltricetin + Flavin + H2O = chrysoeriol + Reduced flavin + O2
Not balanced or not checked.

The same reaction in each source database:
- ModelSEED rxn46074: O2 + Chrysoeriol + Reduced flavin = H2O + H+ + Flavin + 3'-O-Methyltricetin
